Kinetic measurements of one enzymatic reaction
Ovis aries: 21-hydroxysteroid dehydrogenase (NAD+) (EC 1.1.1.150). Source: The 21-Hydroxysteroid Dehydrogenases of Liver. A NICOTINAMIDE ADENINE DINUCLEOTIDE PHOSPHATE DEHYDROGENASE AND TWO NICOTINAMIDE ADENINE DINUCLEOTIDE DEHYDROGENASES (PMID 14253469).
  - forward direction; tissue liver; rate law Michaelis-Menten; pH 5.9, 30 °C; concentration(21-Dehydro-11-deoxycorticosterone) 9.1e-05 to 0.000731 M, kcat 0.0009933 s^-1, concentration(unknown compound) 0.019 mg/ml, concentration(NADH) 0.00018 M, Km(21-Dehydro-11-deoxycorticosterone) 0.000174 M

Reaction: NADH + H+ + 21-Dehydro-11-deoxycorticosterone <-> NAD+ + 11-Deoxycorticosterone (SABIO-RK)